Kinase or kinase group: Fes (Fes proto-oncogene, tyrosine kinase)
Species: Mus musculus
Database: Phospho.ELM

Substrates and sites (1):
- Pecam1 (platelet/endothelial cell adhesion molecule 1): Y702 ALGTRATETVYSEIRKVDPNL; Y717 KVDPNLMENRYSRTEGSLNGT; PMID 16731527
